Rgl2, ral guanine nucleotide dissociation stimulator-like 2 (Rattus norvegicus)

Lipid-related gene in the LIPID MAPS Proteome Database (LMP013116). Gene ID 294283. UniProt Q6MGC5.

Synonyms: Ke1.5; Rab2l;
Alternate names: ral guanine nucleotide dissociation stimulator-like 2;
Map Location: 20p12
Summary: has similarity to members of the RAS oncogene family [RGD, Feb 2006]
Similarity: Contains N-terminal Ras-GEF domain
Similarity: Contains Ras-GEF domain
KEGG pathways: Ras signaling pathway
GO function: guanyl-nucleotide exchange factor activity (IEA)
GO process: regulation of small GTPase mediated signal transduction (IEA); small GTPase mediated signal transduction (IEA)
GO component: intracellular (IEA)
Domains: Ras guanine nucleotide exchange factor domain; Ras guanine-nucleotide exchange factors catalytic domain; Ras-association; Ras-like guanine nucleotide exchange factor, N-terminal; Ras_G-nucl-exch_fac_CS; Ubiquitin-related domain